Luteolin
Rattus norvegicus, Comparative Toxicogenomics Database, MeSH D047311

Luteolin results in increased expression of mRNA:
- Atp7b, Cdkn1a, Derl3, Fas, Gsta1, Gstt2, Mdm2, Ptgs2, Star, Tp53 (PMID 31201582)
- Gclc, Gclm, Hmox1 (PMID 22864849)

Luteolin results in decreased expression of mRNA:
- Cyp17a1, Hsd17b7, Lss, Nfe2, Nsdhl, Tm7sf2 (PMID 31201582)

Luteolin results in increased expression of protein:
- Gclc, Gclm, Hmox1 (PMID 22864849)
- Star (PMID 31201582)

Luteolin results in increased activity of protein:
- Mapk1, Mapk3, Nfe2l2 (PMID 17982879)

Luteolin results in increased cleavage of protein:
- Casp3, Parp1 (PMID 31201582)

Luteolin results in decreased activity of protein:
- Ces1e (PMID 37353134)
- SLCO1B1 (PMID 32259555)

Luteolin affects the localization of protein:
- Cdkn1a (PMID 31201582)

Luteolin results in decreased phosphorylation of protein:
- Jun (PMID 17950587)

Interactions in context:
- Luteolin inhibits the reaction [cobaltous chloride results in increased activity of ACHE protein] (PMID 31362009)
- [Luteolin co-treated with Hydrogen Peroxide] results in increased expression of AKT1 protein (PMID 27525270)
- Luteolin inhibits the reaction [lipoteichoic acid results in increased phosphorylation of AKT1 protein] (PMID 20685402)
- Luteolin inhibits the reaction [Methamphetamine results in increased phosphorylation of AKT1 protein] (PMID 32035215)
- Luteolin inhibits the reaction [Methamphetamine results in increased expression of ATG5 protein] (PMID 32035215)
- Luteolin inhibits the reaction [Hydrogen Peroxide results in increased expression of BAX protein] (PMID 27525270)
- Luteolin inhibits the reaction [Methamphetamine results in increased expression of BAX protein] (PMID 32035215)
- Luteolin inhibits the reaction [Methamphetamine results in increased expression of BECN1 protein] (PMID 32035215)
- Luteolin inhibits the reaction [Freund's Adjuvant results in increased cleavage of CASP1 protein] (PMID 25450234)
- Luteolin inhibits the reaction [Doxorubicin results in increased expression of CASP3 protein] (PMID 33827303)
- Luteolin inhibits the reaction [Hydrogen Peroxide results in increased cleavage of CASP3 protein] (PMID 27525270)
- Luteolin inhibits the reaction [Methamphetamine results in increased cleavage of CASP3 protein] (PMID 32035215)
- Luteolin inhibits the reaction [Hydrogen Peroxide results in increased expression of CASP8 protein] (PMID 27525270)
- Luteolin inhibits the reaction [Doxorubicin results in increased expression of CASP9 protein] (PMID 33827303)
- Luteolin inhibits the reaction [Doxorubicin results in decreased activity of CAT protein] (PMID 33827303)
- Luteolin inhibits the reaction [Methamphetamine results in increased expression of CDH5 mRNA] (PMID 32035215)
- Luteolin inhibits the reaction [Calcimycin results in increased expression of CSF2 mRNA] (PMID 17950587)
- Luteolin inhibits the reaction [Methamphetamine results in increased expression of CXCL12 mRNA] (PMID 32035215)
- Luteolin inhibits the reaction [Tunicamycin results in increased expression of DDIT3 protein] (PMID 32407927)
- Luteolin inhibits the reaction [Methamphetamine results in increased expression of F11R mRNA] (PMID 32035215)
- Luteolin inhibits the reaction [Calcimycin results in increased expression of FOS mRNA] (PMID 17950587)
- [Luteolin results in increased expression of GCLC mRNA] which results in decreased susceptibility to tert-Butylhydroperoxide (PMID 22864849)
- Luteolin binds to and results in increased activity of GPR35 protein (PMID 20919992)
- Luteolin inhibits the reaction [Doxorubicin results in increased activity of GPT protein] (PMID 33827303)
- Luteolin inhibits the reaction [bisphenol A results in decreased expression of HMOX1 protein] (PMID 31091348)
- [Luteolin results in increased expression of HMOX1 mRNA] which results in decreased susceptibility to tert-Butylhydroperoxide (PMID 22864849)
- Luteolin inhibits the reaction [[IL1B protein co-treated with IFNG protein] affects the localization of and results in increased activity of NFKB1 protein] (PMID 18090225)
- Luteolin inhibits the reaction [[IL1B protein co-treated with IFNG protein] affects the localization of and results in increased activity of RELA protein] (PMID 18090225)
- Luteolin inhibits the reaction [[IL1B protein co-treated with IFNG protein] results in decreased secretion of INS1 protein] (PMID 18090225)
- Luteolin inhibits the reaction [[IL1B protein co-treated with IFNG protein] results in increased abundance of Nitric Oxide] (PMID 18090225)
- Luteolin inhibits the reaction [[IL1B protein co-treated with IFNG protein] results in increased degradation of NFKBIA protein] (PMID 18090225)
- Luteolin inhibits the reaction [[IL1B protein co-treated with IFNG protein] results in increased expression of NOS2 mRNA] (PMID 18090225)
- Luteolin inhibits the reaction [[IL1B protein co-treated with IFNG protein] results in increased expression of NOS2 protein] (PMID 18090225)
- Luteolin inhibits the reaction [Doxorubicin results in decreased expression of IL10 protein] (PMID 33827303)
- Luteolin inhibits the reaction [Calcimycin results in increased expression of IL13 mRNA] (PMID 17950587)
- Luteolin inhibits the reaction [Freund's Adjuvant results in increased expression of IL17A protein] (PMID 25450234)
- Luteolin inhibits the reaction [bisphenol A results in decreased expression of IL1B protein] (PMID 31091348)
- Luteolin inhibits the reaction [cobaltous chloride results in increased expression of IL1B protein] (PMID 31362009)
- Luteolin inhibits the reaction [Doxorubicin results in increased expression of IL1B protein] (PMID 33827303)
- Luteolin inhibits the reaction [Freund's Adjuvant results in increased expression of IL1B protein] (PMID 25450234)
- Luteolin inhibits the reaction [lipoteichoic acid results in increased expression of IL1B] (PMID 20685402)
- Luteolin inhibits the reaction [Calcimycin results in increased expression of IL3 mRNA] (PMID 17950587)
- Luteolin inhibits the reaction [Calcimycin results in increased expression of IL4 mRNA] (PMID 17950587)
- Luteolin inhibits the reaction [bisphenol A results in decreased expression of IL6 protein] (PMID 31091348)
- Luteolin inhibits the reaction [Freund's Adjuvant results in increased expression of IL6 protein] (PMID 25450234)
- Luteolin inhibits the reaction [Fructose results in increased expression of INS1 protein] (PMID 25169908)
- Luteolin results in decreased phosphorylation of and results in decreased activity of MAPK1 protein (PMID 17950587)
- Luteolin inhibits the reaction [lipoteichoic acid results in increased phosphorylation of MAPK3 protein] (PMID 20685402)
- Luteolin results in decreased phosphorylation of and results in decreased activity of MAPK3 protein (PMID 17950587)
- Luteolin promotes the reaction [Hydrogen Peroxide results in increased expression of MDM2 mRNA] (PMID 27525270)
- Luteolin inhibits the reaction [Doxorubicin results in increased activity of MPO protein] (PMID 33827303)
- Luteolin affects the localization of and results in increased activity of NFE2L2 protein (PMID 22864849)
- Luteolin inhibits the reaction [bisphenol A results in decreased expression of NFE2L2 protein] (PMID 31091348)
- [Luteolin results in increased activity of NFE2L2 protein] which results in decreased susceptibility to 1-Methyl-4-phenylpyridinium (PMID 17982879)
- Luteolin inhibits the reaction [Freund's Adjuvant results in increased expression of NLRP1A protein] (PMID 25450234)
- [Luteolin co-treated with linarin] results in increased expression of NOS3 protein modified form (PMID 29052401)
- Luteolin inhibits the reaction [Freund's Adjuvant results in increased expression of P2RX4 protein] (PMID 25450234)
- Luteolin inhibits the reaction [Methamphetamine results in increased expression of PDGFB mRNA] (PMID 32035215)
- Luteolin inhibits the reaction [Methamphetamine results in increased expression of PTEN protein] (PMID 32035215)
- Luteolin inhibits the reaction [Freund's Adjuvant results in increased expression of PYCARD protein] (PMID 25450234)
- [[Luteolin co-treated with Phloretin] results in decreased activity of SLC16A1 protein] which results in decreased uptake of Sodium Oxybate (PMID 17108059)
- [Luteolin results in decreased activity of SLC16A1 protein] which results in decreased uptake of Sodium Oxybate (PMID 17108059)
- [Luteolin results in decreased activity of SLCO1B1 protein] which results in decreased uptake of Bosentan (PMID 32259555)
- [Luteolin results in decreased activity of SLCO1B1 protein] which results in decreased uptake of Methotrexate (PMID 32259555)
- Luteolin inhibits the reaction [bisphenol A results in decreased expression of TNF protein] (PMID 31091348)
- Luteolin inhibits the reaction [Calcimycin results in increased expression of TNF mRNA] (PMID 17950587)
- Luteolin inhibits the reaction [cobaltous chloride results in increased expression of TNF protein] (PMID 31362009)
- Luteolin inhibits the reaction [Doxorubicin results in increased expression of TNF protein] (PMID 33827303)
- Luteolin inhibits the reaction [Freund's Adjuvant results in increased expression of TNF protein] (PMID 25450234)
- Luteolin binds to and results in decreased activity of TOP1 protein (PMID 12027807)
- Luteolin inhibits the reaction [Hydrogen Peroxide results in increased expression of TP53 protein] (PMID 27525270)
- Luteolin inhibits the reaction [Methamphetamine results in increased expression of TP53 protein] (PMID 32035215)
- Luteolin inhibits the reaction [Methamphetamine results in increased expression of VWF mRNA] (PMID 32035215)
- Luteolin inhibits the reaction [Doxorubicin results in increased activity of XDH protein] (PMID 33827303)

Effects on cell and tissue processes:
- [Luteolin co-treated with linarin] results in increased activation of protein kinase B activity, in Aorta, Thoracic (PMID 29052401)
- Luteolin inhibits the reaction [Doxorubicin results in increased alkaline phosphatase activity], in Serum (PMID 33827303)
- Dexamethasone promotes the reaction [Luteolin results in increased apoptotic process], in Hepatocytes, Cells, Cultured (PMID 25612170)
- Ketoconazole inhibits the reaction [Luteolin results in increased apoptotic process], in Hepatocytes, Cells, Cultured (PMID 25612170)
- Luteolin inhibits the reaction [Hydrogen Peroxide results in increased apoptotic process], in Heart, Cell Line (PMID 27525270)
- Luteolin results in increased apoptotic process, in Hepatocytes, Cells, Cultured (PMID 25612170)
- Buthionine Sulfoximine promotes the reaction [Luteolin results in decreased cell growth], in Hepatocytes, Cells, Cultured (PMID 25612170)
- Dexamethasone promotes the reaction [Luteolin results in decreased cell growth], in Hepatocytes, Cells, Cultured (PMID 25612170)
- Ketoconazole inhibits the reaction [Luteolin results in decreased cell growth], in Hepatocytes, Cells, Cultured (PMID 25612170)
- Luteolin results in decreased cell growth, in Hepatocytes, Cells, Cultured (PMID 25612170)
- Luteolin inhibits the reaction [Hydrogen Peroxide results in decreased cell population proliferation], in Heart, Cell Line (PMID 27525270)
- Luteolin inhibits the reaction [Fructose results in increased cholesterol biosynthetic process], in Serum (PMID 25169908)
- Luteolin inhibits the reaction [[bisphenol A affects creatinine metabolic process] which results in increased abundance of Creatinine], in Serum (PMID 31091348)
- Luteolin inhibits the reaction [[Doxorubicin affects creatinine metabolic process] which results in increased abundance of Creatinine], in Serum (PMID 33827303)
- Luteolin inhibits the reaction [cobaltous chloride results in decreased exploration behavior] (PMID 31362009)
- Ketoconazole inhibits the reaction [Luteolin results in decreased glutathione biosynthetic process], in Hepatocytes, Cells, Cultured (PMID 25612170)
- Luteolin results in decreased glutathione biosynthetic process, in Hepatocytes, Cells, Cultured (PMID 25612170)
- Luteolin affects glutathione metabolic process, in Leydig Cells, Cell Line, Tumor (PMID 31201582)
- [Luteolin affects glutathione metabolic process] which results in decreased abundance of Glutathione, in Leydig Cells, Cell Line, Tumor (PMID 31201582)
- Luteolin inhibits the reaction [[bisphenol A affects glutathione metabolic process] which results in decreased abundance of Glutathione], in Kidney (PMID 31091348)
- Luteolin inhibits the reaction [[Doxorubicin affects glutathione metabolic process] which results in decreased abundance of Glutathione], in Liver (PMID 33827303)
- Luteolin inhibits the reaction [[Doxorubicin affects glutathione metabolic process] which results in decreased abundance of Glutathione], in Kidney (PMID 33827303)
- Luteolin inhibits the reaction [Doxorubicin results in increased glutathione peroxidase activity], in Liver (PMID 33827303)
- Luteolin inhibits the reaction [Doxorubicin results in increased glutathione peroxidase activity], in Kidney (PMID 33827303)
- Luteolin inhibits the reaction [Doxorubicin results in increased glutathione transferase activity], in Liver (PMID 33827303)
- Luteolin inhibits the reaction [Doxorubicin results in increased glutathione transferase activity], in Kidney (PMID 33827303)
- Luteolin inhibits the reaction [cobaltous chloride results in increased hydrogen peroxide biosynthetic process], in Brain (PMID 31362009)
- Luteolin inhibits the reaction [Doxorubicin results in increased lactate dehydrogenase activity], in Serum (PMID 33827303)
- Luteolin inhibits the reaction [Doxorubicin results in increased L-aspartate:2-oxoglutarate aminotransferase activity], in Serum (PMID 33827303)
- Luteolin inhibits the reaction [Doxorubicin results in increased leukocyte migration involved in inflammatory response], in Liver (PMID 33827303)
- Luteolin inhibits the reaction [[bisphenol A affects lipid catabolic process] which results in increased abundance of Malondialdehyde], in Kidney (PMID 31091348)
- Luteolin inhibits the reaction [[cobaltous chloride results in increased lipid catabolic process] which results in increased abundance of Malondialdehyde], in Brain (PMID 31362009)
- Luteolin inhibits the reaction [[Doxorubicin results in increased lipid oxidation] which results in increased abundance of Malondialdehyde], in Liver (PMID 33827303)
- Luteolin inhibits the reaction [[Doxorubicin results in increased lipid oxidation] which results in increased abundance of Malondialdehyde], in Kidney (PMID 33827303)
- Luteolin inhibits the reaction [[NADP co-treated with adenosine diphosphate-ferric chelate] results in increased lipid oxidation], in Microsomes, Liver (PMID 12738181)
- Luteolin inhibits the reaction [[[NADP co-treated with adenosine diphosphate-ferric chelate] results in increased lipid oxidation] which results in increased abundance of Thiobarbituric Acid Reactive Substances], in Microsomes, Liver (PMID 12738181)
- Luteolin inhibits the reaction [cobaltous chloride results in increased nitric oxide biosynthetic process], in Brain (PMID 31362009)
- Luteolin inhibits the reaction [[Doxorubicin results in increased nitric oxide metabolic process] which results in increased abundance of Nitric Oxide], in Liver (PMID 33827303)
- Luteolin inhibits the reaction [[Doxorubicin results in increased nitric oxide metabolic process] which results in increased abundance of Nitric Oxide], in Kidney (PMID 33827303)
- [Quercetin co-treated with beta Carotene co-treated with Luteolin] inhibits the reaction [dinitrophenyl-bovine serum albumin results in increased positive regulation of basophil degranulation], in Basophils, Cell Line, Tumor (PMID 31751647)
- Luteolin inhibits the reaction [Bosentan results in increased positive regulation of bile acid secretion], in Serum (PMID 32259555)
- Luteolin inhibits the reaction [Freund's Adjuvant results in increased positive regulation of cellular extravasation], in Tarsal Joints (PMID 25450234)
- Luteolin inhibits the reaction [Freund's Adjuvant results in increased positive regulation of inflammatory response to antigenic stimulus], in Tarsal Joints (PMID 25450234)
- [Luteolin co-treated with linarin] inhibits the reaction [Norepinephrine results in increased positive regulation of vasoconstriction], in Aorta, Thoracic (PMID 29052401)
- Luteolin affects progesterone secretion, in Leydig Cells, Cell Line, Tumor (PMID 31201582)
- [Luteolin affects progesterone secretion] which results in increased secretion of Progesterone, in Leydig Cells, Cell Line, Tumor (PMID 31201582)
- Luteolin inhibits the reaction [Doxorubicin results in increased protein-glutamine gamma-glutamyltransferase activity], in Serum (PMID 33827303)
- Luteolin inhibits the reaction [Fructose results in increased reactive oxygen species biosynthetic process], in Aorta (PMID 25169908)
- Luteolin inhibits the reaction [Hydrogen Peroxide results in increased reactive oxygen species biosynthetic process], in Heart, Cell Line (PMID 27525270)
- Luteolin inhibits the reaction [cobaltous chloride results in decreased superoxide dismutase activity], in Brain (PMID 31362009)
- Luteolin inhibits the reaction [Doxorubicin results in decreased superoxide dismutase activity], in Liver (PMID 33827303)
- Luteolin inhibits the reaction [Doxorubicin results in decreased superoxide dismutase activity], in Kidney (PMID 33827303)
- Luteolin affects testosterone secretion, in Leydig Cells, Cell Line, Tumor (PMID 31201582)
- [Luteolin affects testosterone secretion] which results in increased secretion of Testosterone, in Leydig Cells, Cell Line, Tumor (PMID 31201582)
- Luteolin inhibits the reaction [[bisphenol A affects urate metabolic process] which results in increased abundance of Uric Acid], in Serum (PMID 31091348)
- Luteolin inhibits the reaction [[Doxorubicin affects urea metabolic process] which results in increased abundance of Urea], in Serum (PMID 33827303)
- Luteolin inhibits the reaction [Fructose results in increased vasoconstriction], in Aorta (PMID 25169908)
